Glucose-6-phosphate isomerase (gene PGI, UniProt Q5PL07, HMDBP13219); also called GPI, Phosphoglucose isomerase, Phosphohexose isomerase, PGI, PHI

Organism: Salmonella enterica subsp. enterica serovar Paratyphi A str. ATCC 9150
EC: 5.3.1.9
Domains: PGI (PF00342)

Reactions:
Glucose 6-phosphate = Fructose 6-phosphate (experimental data)
Glucose 6-phosphate = beta-D-Glucose 6-phosphate (experimental data; R02739)
Glucose 6-phosphate = Beta-D-Fructose 6-phosphate (experimental data; R02740)
beta-D-Glucose 6-phosphate = Beta-D-Fructose 6-phosphate (experimental data; R03321)

Pathways:
Amino sugar and nucleotide sugar metabolism (map00520); Biosynthesis of secondary metabolites (map01110); Carbon metabolism (map01200); glycolysis; Glycolysis / Gluconeogenesis (map00010); Microbial metabolism in diverse environments (map01120); Pentose phosphate pathway (map00030); Starch and sucrose metabolism (map00500)

Gene Ontology:
Biological process: gluconeogenesis; glycolysis
Cellular component: cytoplasm
Molecular function: glucose-6-phosphate isomerase activity

References:
PMID 15531882